# N1a-N1d:*+*+*-C1a+C1a+C1a:C1c-C1c
KEGG reaction class RC02308 (atom-type changes at the reaction centre, the different atoms and the matched atoms)

[Substrate-product pairs]
- L-Histidine / Hercynine
- Peptide diphthine / Peptide 2-(3-carboxy-3-aminopropyl)-L-histidine
- Diacylglycerylhomoserine / Diacylglyceryl-N,N,N-trimethylhomoserine

[Reactions]
- L-Histidine + 3 S-Adenosyl-L-methionine + H+ <=> Hercynine + 3 S-Adenosyl-L-homocysteine (R01169)
- Diacylglycerylhomoserine + 3 S-Adenosyl-L-methionine <=> Diacylglyceryl-N,N,N-trimethylhomoserine + 3 S-Adenosyl-L-homocysteine (R09073)
- 3 S-Adenosyl-L-methionine + Peptide 2-(3-carboxy-3-aminopropyl)-L-histidine <=> 3 S-Adenosyl-L-homocysteine + Peptide diphthine (R10306)

[Pathways]
- Histidine metabolism (rn00340)
- Glycerophospholipid metabolism (rn00564)
- Metabolic pathways (rn01100)
- Biosynthesis of secondary metabolites (rn01110)

[Orthologs]
- betaine lipid synthase (K13621)
- S-adenosylmethionine-diacylgycerolhomoserine-N-methlytransferase (K13623)
- L-histidine Nalpha-methyltransferase [EC:2.1.1.44] (K18911)
- diphthine synthase [EC:2.1.1.98] (K20215)
- L-histidine Nalpha-methyltransferase / hercynylcysteine S-oxide synthase [EC:2.1.1.44 1.21.3.10] (K20246)
